Organism: Mus musculus

Components:
magnesium(2+) (CHEBI:18420), 4 copies
iron(3+) (CHEBI:29034), 4 copies
Rrm1 (Ribonucleoside-diphosphate reductase large subunit, UniProt P07742)
Rrm2b (Ribonucleoside-diphosphate reductase subunit M2 B, UniProt Q6PEE3)

Antagonists: dATP (CHEBI:16284)
EC: 1.17.4.1
Rhea reactions: RHEA:23252
Evidence: biological system reconstruction evidence based on homology evidence used in manual assertion (ECO:0005610)
References: PMID 24600515, PMID 18997010

Complex: Ribonucleoside-diphosphate reductase RR1 complex, RRM2B variant
Complex Portal accession: CPX-371
Also called: Ribonucleotide diphosphate reductase RR1 complex; Class I ribonucleotide reductase complex; RNR complex; p53-inducible ribonucleotide reductase complex; Class I RR complex

Catalyzes the reduction of ribonucleotides to the corresponding deoxyribonucleotides, an essential step in the de novo synthesis of monomeric precursors for DNA replication and repair, while reducing either glutaredoxin (Q9QUH0/Q923X4) or thioredoxin (P10639). The RRM1 subunit binds 2 Mg2+ ions and Rrm2b contains a ferric iron-tyrosyl free radical center. The enzyme is allosterically regulated: stimulated by ATP and inhibited by dATP binding to the activity site on the RRM1 subunit. Plays a pivotal role in cell survival by supplying nucleotides in a p53-dependent manner for mitochondrial DNA synthesis and to the DNA repair machinery in cells arrested at G0/G1 or G2/M.

Properties: Most likely heterotetramer composed of two homodimers (2:2). At physiological dATP concentrations, RRM1 forms inactive hexamers. The Rrm2 dimer has higher catalytic activity and iron binding capacity than the Rrm2b dimer.

Gene Ontology: ribonucleoside-diphosphate reductase complex (GO:0005971); ribonucleoside diphosphate metabolic process (GO:0009185); positive regulation of G2/M transition of mitotic cell cycle (GO:0010971); DNA synthesis involved in DNA repair (GO:0000731); cytosol (GO:0005829); magnesium ion binding (GO:0000287); ferric iron binding (GO:0008199); ribonucleoside-diphosphate reductase activity, thioredoxin disulfide as acceptor (GO:0004748); ATP binding (GO:0005524); 2'-deoxyribonucleotide biosynthetic process (GO:0009265); positive regulation of G0 to G1 transition (GO:0070318); ribonucleoside-diphosphate reductase, glutaredoxin disulfide as acceptor (GO:0036175); DNA repair (GO:0006281); mitochondrial DNA replication (GO:0006264)